TRBV7-1
Organism: Homo sapiens
Identifier: A0A0A6YYK4
Protein name: Probable non-functional T cell receptor beta variable 7-1

Regulation collected from pathway and interaction resources:
1. FOXP3 (Forkhead box protein P3) regulates transcription of TRBV7-1 [HTRIdb; PMID 20554955]

Intercellular roles and location: plasma membrane, receptor